Pathway figure: Glucagon-like peptide 2 receptor (Glp2r)-induced intracellular signaling in hypothalamic proopiomelanocortin (POMC) neurons
Paper: The CNS glucagon-like peptide-2 receptor in the control of energy balance and glucose homeostasis. Xinfu Guan. Am J Physiol Regul Integr Comp Physiol. 2014 Sep 15;307(6):R585-R596. PMC4166762, Fig. 1
Automatic matches of the figure's words to Homo sapiens gene names (unchecked): GLP2R, LEPR, POMC, INSR

Caption: Glucagon-like peptide 2 receptor (Glp2r)-induced intracellular signaling in hypothalamic proopiomelanocortin (POMC) neurons. In hypothalamic POMC neurons, GLP-2 induces Glp2r-p85α protein interaction, activating the PI3K-Akt-FoxO1 signaling pathway to derepress POMC transcription. GLP-2-activated PI3K signaling depolarizes one subgroup of POMC neurons (expressing leptin receptor) via activating putative transient receptor potential canonical (TRPC) channels; and hyperpolarizes another subgroup of POMC neurons (expressing insulin receptor) via activating KATP channels. This paradox action on membrane excitability may be synchronized with leptin and insulin signaling in segregated POMC neurons. GLP-2-activated POMC neurons are integrated with central autonomic control by enhancing vagal outflows: decelerating gastric emptying or suppressing hepatic glucose production. [Modified from Cell Metabolism, 18(1), Shi X, Zhou F, Li X, Chang B, Li D, Wang Y, Tong Q, Xu Y, Fukuda M, Zhao JJ, Li D, Burrin DJ, Chan L, and Guan X. Central GLP-2 enhances hepatic insulin sensitivity via activating PI3K signaling in POMC neuron, p. 86–98, 2013, with permission from Elsevier ()].
